Caption: Schematic representation of the A. niger mycelial cell walls and the metabolic processes of gluconeogenesis and cell wall polysaccharides. The orange arrows show the gluconeogenesis pathway, the pale blue arrows show the cell wall polysaccharide synthesis pathway. Abbreviations: Glc, Glucose; GlcNAc, N-acetylglucosamine; and GalNAc, N-acetylgalactosamine.
Paper: Biofilm-Related, Time-Series Transcriptome and Genome Sequencing in Xylanase-Producing Aspergillus niger SJ1. Wenjun Sun, et al. ACS Omega. 2020 Aug 11;5(31):19737-19746. PMC7424707, F5
Pathway figure: Schematic representation of the A. niger mycelial cell walls and the metabolic processes of gluconeogenesis and cell wall polysaccharides
